An enzyme

Reaction
- a 3-(1-hydroxyethyl) bacteriochlorophyllide d = a 3-vinyl bacteriochlorophyllide d + H2O

Reactions in KEGG
- Bacteriochlorophyllide d <=> 3-Vinyl bacteriochlorophyllide d + H2O (R11506)
- 8-Ethyl-12-methyl-3-vinylbacteriochlorophyllide d + H2O <=> 8-Ethyl-12-methylbacteriochlorophyllide d (R11510)
- 8,12-Diethyl-3-vinylbacteriochlorophyllide d + H2O <=> 8,12-Diethylbacteriochlorophyllide d (R11511)
- 12-Ethyl-8-propyl-3-vinylbacteriochlorophyllide d + H2O <=> 12-Ethyl-8-propylbacteriochlorophyllide d (R11512)
- 12-Ethyl-8-isobutyl-3-vinylbacteriochlorophyllide d + H2O <=> 12-Ethyl-8-isobutylbacteriochlorophyllide d (R11513)

Substrates
- 3-(1-hydroxyethyl) bacteriochlorophyllide d

Products
- 3-vinyl bacteriochlorophyllide d; H2O

Pathways
- Porphyrin metabolism (map00860)
- Biosynthesis of secondary metabolites (map01110)

This enzyme is 3-vinyl bacteriochlorophyllide d 31-hydratase.
EC 4.2.1.169
Class: Lyases > Carbon-oxygen lyases > Hydro-lyases
Systematic name: 3-vinylbacteriochlorophyllide-d 31-hydro-lyase
Also called: bchV (gene name)

Comment
- This enzyme, found in green sulfur bacteria (Chlorobiaceae) and green flimentous bacteria (Chloroflexaceae), is involved in the biosynthesis of bacteriochlorophylls c, d and e. It acts in the direction of hydration, and the hydroxyl group that is formed is essential for the ability of the resulting bacteriochlorophylls to self-aggregate in the chlorosomes, unique light-harvesting antenna structures found in these organisms. The product is formed preferentially in the (R)-configuration.

Orthologs
- 3-vinyl bacteriochlorophyllide hydratase (bchV, K13603)

History
- EC 4.2.1.169 created 2016

References
- Frigaard NU et al. Chlorobium tepidum: insights into the structure, physiology, and metabolism of a green sulfur bacterium derived from the complete genome sequence. Photosynth Res 78:93-117 (2003) PMID:16245042
- Harada J et al. Stereochemical conversion of C3-vinyl group to 1-hydroxyethyl group in bacteriochlorophyll c by the hydratases BchF and BchV: adaptation of green sulfur bacteria to limited-light environments. Mol Microbiol 98:1184-98 (2015) PMID:26331578
